Regulator: N-[2-(4-bromocinnamylamino)ethyl]isoquinoline-5-sulfonamide
Type: chemical
Organism: Homo sapiens
Identifier: CHEBI:47495

Targets:
1. N-[2-(4-bromocinnamylamino)ethyl]isoquinoline-5-sulfonamide (chemical) down-regulates the activity of PRKACA by chemical inhibition. PMID 2156866